Gene list: WAN_MUTANT_DIFF
Species: Arabidopsis thaliana
Database: PlantGSEA
Description: Differentially regulated by 1.5 fold (P <0.05) in the mutant plants due to the mutation, as revealed by the comparison between the water-treated mutant and water treated wild-type samples. The expression pattern of these genes in  the wild-type and mutant plants in response to chitooctaose was also included after the Mu-water/WT-water comparison. WT: wild-type Col-0; Mu: the atLysM RLK1 mutant; 8mer: treatment with chitooctaose; water: treatment with distilled water; I, II, and III: biological replicates. False Discovery Rate (Number) of 200 permutations: Median: 0.0% (0), and 90th percentile: 99.7% (315). (Table 3 PubmedID:18263776)
Collection: Literature

Genes (314):
AT5G53420, XTH26, ARD3, AT4G12510, PDF2.5, AT3G45710, AT1G06120, AT5G48570, AT2G25625, IVD, AT1G52050, AT1G80130, AT1G02360, PHI-1, DGR1, AT3G53980, AT5G42250, AT5G07080, EXT13, GH3.4, AT1G73120, AT2G39040, CAX7, MYB55, AT3G28550,
AT3G23190, AT4G08410, PYD4, NAP, BGLU25, WRKY70, AT1G19900, AT5G10130, AT2G37750, ATL8, ARAB-1, MLP329, PPa5, PER64, AT4G02090, AT1G30720, RR5, MCCA, AT5G04960, AT2G47780, AT2G25510, HB52, CYP87A2, LBD40, AAC2,
AT1G52070, AT1G26250, AT5G40510, CRK30, RHD2, AT3G05920, MLP-300B, AT1G25400, AT5G03350, FRA8, BCB, AT2G45220, PNP-A, ARCK1, AT1G60740, NIP2;1, AT5G51390, CAT6, ERF6, AT1G21520, CSD2, DFL1, CNGC11, AT4G23680, BGLU11,
AT1G72920, sks15, ERF73, AT4G13580, EDA21, STY46, RBOHB, NRT1.5, AT2G04070, bZIP1, AT1G59860, BGAL4, BCAT-2, ST4B, AT2G25980, AT1G71140, AT5G50560, XTH5, SURF1, AT3G13650, FHL, AT5G62340, HMT-1, AGP22, AT2G44010,
AT2G17880, CERK1, AT1G62290, AT3G51330, BS1, PP2-A13, AT5G06570, NRT1.8, PSK4, AT1G70810, PSK2, AT3G54580, ADF11, ABCG35, WES1, CAX3, PRA1.F4, AT3G22550, AT3G59930, AT5G60250, PAD3, SAG13, AT3G01190, AT5G44260, XTH20,
AT5G62140, AT3G47480, ZFP6, AT5G39520, AT3G45700, VSR7, ESB1, AT1G50060, SUS4, UMAMIT4, SIS, ADF8, AT1G52060, AT1G26800, AT4G26220, AT5G44920, FTM1, AT3G16660, EPR1, AT1G54050, BETA-VPE, AT5G24210, HSP101, AT2G04800, AT2G41090,
AT1G61590, UCC2, NdhT, DR4, UMAMIT33, CML41, AT3G22570, AT1G69730, AT2G36690, RHS19, AT3G04000, YSL1, AT2G32150, RD20, LOX2, AT1G77330, AT4G17800, AT5G54370, THIC, P1R3, AT4G35720, AT4G30670, GDU1, AGP14, WRKY46,
AT2G43610, ACD6, AHL1, NLM1, MIF1, AT1G18980, IAA14, HSPRO2, GDPD2, AGP4, AT5G44390, AT5G15180, AT3G52060, CASP1, SAL2, AT3G22800, CYP89A2, LSU1, AT2G43530, AT1G19530, RING1, SAUR9, AT4G15160, MLS, AGP30,
AT1G49570, ENODL18, AT5G17760, UNE11, XBAT34, ESC, PIP2;4, AT2G21045, AT2G43620, AT1G19540, AT4G35380, DOX1, TPS5, AT2G37240, AT1G65500, CEN2, CYP718, AT3G43430, RFNR1, AT3G26760, AT4G31320, BEE1, PRP3, AT1G22440, AT5G42500,
AT2G04050, PS2, ZIP3, CLE6, WAK1, ACO1, AT2G26440, AT1G19960, AT3G25930, ZFP5, SBP3, AT3G60420, AT1G76600, AT4G25790, AT3G28540, AT5G52760, CHI, AFP3, AT1G65490, AT1G43910, XTH19, AT3G18560, ARGAH2, GSTF6, AT3G49790,
MOP10, AT1G72060, ST2A, TIR, AT3G43270, AKR4C8, AT3G19430, CORI3, AT3G21710, GRXS13, G3Pp2, AXR3, AT2G36970, AT5G39110, AT4G15390, PR5, FLA6, DFR, AT1G72200, AT3G49960, LigB, ISA3, scpl46, AT1G34510, ECS1,
AT5G19890, MLP34, MAP18, TPS11, AT1G13340, XTH14, IGMT3, ChlAKR, PR1, XTH17, NAP5, AT2G29670, CER4, AT4G14980, TIP2;3, SBT4.12, QQS, AT1G14960, AGP13, GMD1, GPT2, AT3G10020, TI1, AT4G30170, AT3G19390,
APL3, OEP16-1, AIG2, PMEPCRA, AT3G44450, NAC036, AT4G40070, XTH12, TRX5, AT4G39675, AT5G55450, BGLU34, PRP1, AT2G44380
